MNXR179466: RXN-5283

Reaction: NADP(+) (MNXM5) + 13(1)-Oxo-Mg-protoporphyrin IX 13-monomethyl ester (MNXM90592) = O2 (MNXM735438) + NADPH (MNXM738702) + 13(1)-Hydroxy-Mg-protoporphyrin IX 13-monomethyl ester (MNXM90591)
Not balanced or not checked.

The same reaction in each source database:
- ModelSEED rxn30854 (RXN-5283; reac_813): NADPH + O2 + 13(1)-Hydroxy-Mg-protoporphyrin IX 13-monomethyl ester = NADP + 13(1)-Oxo-Mg-protoporphyrin IX 13-monomethyl ester
